# TP73 (tumor protein p73)

Organism: Homo sapiens
Source: PhosphoSitePlus regulatory sites

Modified sites with a known effect (13):
- T27 phosphorylation: SSLEPDStYFDLPQS | function: molecular association, regulation; activity, inhibited | process: transcription, induced; transcription, inhibited | other binding: DNA (disrupted) | note: induced-spheroid formation, clonogenicty and side population of CSC genes | PMID 18418051; 25379016
- S48 phosphorylation: VVGGTDSsMDVFHLE | function: intracellular localization; activity, inhibited | process: cell cycle regulation; apoptosis, induced; cell motility, induced; cell growth, induced; apoptosis, inhibited; transcription, inhibited | PMID 26625870; 26640387
- T86 phosphorylation: AASASPYtPEHAASV | function: protein degradation; intracellular localization; activity, inhibited | process: carcinogenesis, induced; cell growth, induced; apoptosis, induced; chromatin organization, altered; apoptosis, inhibited; transcription, inhibited | protein binding: p73 (disrupted) | PMID 12676926; 15985436; 22002055; 36721000
- Y99 phosphorylation: SVPTHSPyAQPSSTF | function: activity, induced; molecular association, regulation; ubiquitination | process: apoptosis, induced; apoptosis, inhibited; transcription, induced; transcription, altered | protein binding: TIF1B (disrupted); BUB3 (induced); PCQAP (induced) | note: caspase-independent mitotic death (CIMD)   ; PCQAP interacts with p73 only upon genotoxic stress, tumor suppressor and anti-metastatic functions | PMID 10391251; 20057499; 25893286
- S235 phosphorylation: DPVTGRQsVVVPYEP | domain P53 | function: molecular association, regulation; intracellular localization | process: cell cycle regulation; cell growth, induced; apoptosis, inhibited; transcription, inhibited | protein binding: CDC20 (disrupted); HSPA9B (induced) | other binding: DNA (disrupted) | PMID 22340593
- S289 phosphorylation: GQVLGRRsFEGRICA | domain P53 | function: activity, induced | process: apoptosis, induced; transcription, altered | PMID 12097319
- K321 acetylation: ALNESSAkNGAASKR | function: molecular association, regulation | process: cell growth, inhibited; apoptosis, induced; transcription, induced | other binding: DNA (induced) | note: induces binding to p53AIP1 gene and induces its transcription, but retains an intact ability to regulate genes. | PMID 11804596
- K327 acetylation: AKNGAASkRAFKQSP | function: molecular association, regulation | process: cell growth, inhibited; apoptosis, induced; transcription, induced | other binding: DNA (induced) | note: induces binding to p53AIP1 gene and induces its transcription, but retains an intact ability to regulate genes. | PMID 11804596
- K331 acetylation: AASKRAFkQSPPAVP | function: molecular association, regulation | process: cell growth, inhibited; apoptosis, induced; transcription, induced | other binding: DNA (induced) | note: induces binding to p53AIP1 gene and induces its transcription, but retains an intact ability to regulate genes. | PMID 11804596
- S388 phosphorylation: VPQPLVDsYRQQQQL | function: activity, induced | process: cell cycle regulation; transcription, altered | note: regulates genes involved in cell cycle progression | PMID 19158275
- S426 phosphorylation: GGMNKLPsVNQLVGQ | function: intracellular localization | note: nuclear localization | PMID 24874608
- S471 phosphorylation: GEMSSSHsAQSMVSG | function: protein stabilization; molecular association, regulation; intracellular localization | process: carcinogenesis, induced; transcription, inhibited | other binding: DNA (induced) | note: p73 inhibits p53 transcriptional capabilities | PMID 21482671
- K627 sumoylation: KARKQPIkEEFTEAE | function: protein degradation; intracellular localization | process: cell cycle regulation; transcription, inhibited | PMID 10961991; 15572666

Protein type: DNA-binding; Transcription factor; Tumor suppressor
UniProt: O15350
